A lipid-related gene of Saccharomyces cerevisiae S288c (LIPID MAPS Proteome Database).

EC Number: 2.-.-.-
Function: Ethanolamine phosphate transferase involved in glycosylphosphatidylinositol-anchor biosynthesis. Transfers ethanolamine phosphate to the first alpha-1,4-linked mannose of the glycosylphosphatidylinositol precursor of GPI-anchor. Ethanolamine phosphate on the alpha-1,4-linked mannose is essential for further mannosylation by GPI10 and is necessary for an efficient recognition of GPI lipids and GPI proteins by the GPI transamidase, for the efficient transport of GPI anchored proteins from endoplasmic reticulum to Golgi and for the physiological incorporation of ceramides into GPI anchors by lipid remodeling. Also involved in non-mitochondrial ATP movements across membrane and participates in Golgi and endoplasmic reticulum function, Also required for the incorporation of BGL2 into the cell wall. {ECO:0000269 PubMed:10069808, ECO:0000269 PubMed:10514566, ECO:0000269 PubMed:11470244, ECO:0000269 PubMed:12023081, ECO:0000269 PubMed:12807869, ECO:0000269 PubMed:16233801, ECO:0000269 PubMed:16704983}.
Pathway: Glycolipid biosynthesis; glycosylphosphatidylinositol- anchor biosynthesis.
Ptm: N-glycosylated. {ECO:0000269 PubMed:10069808}.
Similarity: Belongs to the PIGG/PIGN/PIGO family. PIGN subfamily. {ECO:0000305}.
Subcellular Location: Endoplasmic reticulum membrane; Multi-pass membrane protein. Golgi apparatus membrane; Multi-pass membrane protein. Vacuole membrane; Multi-pass membrane protein.
KEGG pathways: Glycosylphosphatidylinositol(GPI)-anchor biosynthesis; Metabolic pathways
Reactome pathways: Synthesis of glycosylphosphatidylinositol (GPI)
GO function: mannose-ethanolamine phosphotransferase activity (IMP)
GO process: ATP transport (IDA); cell wall organization (IEA); GPI anchor biosynthetic process (IDA)
GO component: endoplasmic reticulum (IDA); endoplasmic reticulum membrane (IEA); fungal-type cell wall (IDA); fungal-type vacuole (IDA); Golgi apparatus (IEA); integral component of membrane (IEA)
Domains: Alkaline phosphatase-like, alpha/beta/alpha; Alkaline-phosphatase-like, core domain; GPI ethanolamine phosphate transferase 1; GPI ethanolamine phosphate transferase 1, C-terminal; Type I phosphodiesterase/nucleotide pyrophosphatase/phosphate transferase

Together, these records describe MCD4, Mcd4p (Saccharomyces cerevisiae S288c).